diacylglyceryl-N,N,N-trimethylhomoserine (18:2(9Z,12Z)/18:2(9Z,12Z)) (cpd30274) in ModelSEED biochemistry

Formed in:
- 2 NADH + O2 + 2 H+ + diacylglyceryl-N,N,N-trimethylhomoserine (18:2(9Z,12Z)/18:1(9Z)) <=> 2 H2O + 2 NAD + diacylglyceryl-N,N,N-trimethylhomoserine (18:2(9Z,12Z)/18:2(9Z,12Z)) (rxn34944)
- 2 NADH + O2 + 2 H+ + diacylglyceryl-N,N,N-trimethylhomoserine (18:1(9Z)/18:2(9Z,12Z)) <=> 2 H2O + 2 NAD + diacylglyceryl-N,N,N-trimethylhomoserine (18:2(9Z,12Z)/18:2(9Z,12Z)) (rxn34945)
Consumed in:
- 2 NADH + O2 + 2 H+ + diacylglyceryl-N,N,N-trimethylhomoserine (18:2(9Z,12Z)/18:2(9Z,12Z)) <=> 2 H2O + 2 NAD + diacylglyceryl-N,N,N-trimethylhomoserine (18:2(9Z,12Z)/18:3(5Z,9Z,12Z)) (rxn34935)